MNXR193235: reaction in the MetaNetX namespace

Reaction: (4S,8R)-2,19-dihydroxy-7,9-dioxapentacyclo[10.8.0.03,10.04,8.04,19]icosa-1,3(10),5,11,14,16-hexaene-13,18,20-trione (MNXM1132371) = 16-deoxyversicolorin A epoxide (MNXM1132374)
Mass and charge balanced.

The same reaction in each source database:
- MetaCyc RXN-21582: 16-deoxyversicolorin A epoxide => (4S,8R)-2,19-dihydroxy-7,9-dioxapentacyclo[10.8.0.03,10.04,8.04,19]icosa-1,3(10),5,11,14,16-hexaene-13,18,20-trione
